Pathway figure: Networks of the rare-variant genes associated with suicidal behaviors in AI
Paper: Genetic Factors Associated with Suicidal Behaviors and Alcohol Use Disorders in an American Indian Population. David Gilder, et al. Res Sq. 2023 May 31;NA(NA). PMC10312956, F3
Possible Homo sapiens genes, matched automatically to the figure's text: HIF3A, DCTN1, GJA1, PENK, OPRD1, HSD17B3, ARNT, VEGFB, KDR, SERPINF1, HHEX, SELL, FLT1, CD34, SEMA3A, NRP1, STAR, STARD5, ZNF30, SLC5A9

Caption: Three of the enriched functional networks are highlighted in the gene nodes (see Table S4 for the complete list). Yellow: vascular endothelial growth factor (VEGF) receptor signaling pathway (FDR=2.1E-04); Red: angiogenesis (FDR=2.1E-04); Blue: response to decreased oxygen levels (FDR=4.2E-03). The color of the edges linking the genes indicate the type of database used in the GeneMania analysis. Blue: Pathways; Green: Genetic interactions
